Equation: (-)-pluviatolide + S-adenosyl-L-methionine = (-)-bursehernin + S-adenosyl-L-homocysteine + H(+)
Participants:
- (-)-pluviatolide [(−)-pluviatolide]: CHEBI:90896; formula C20H20O6, charge 0; SMILES COc1cc(C[C@H]2C(=O)OC[C@@H]2Cc2ccc3c(c2)OCO3)ccc1O
- S-adenosyl-L-methionine [S-adenosyl-L-methionine zwitterion]: CHEBI:59789; formula C15H23N6O5S, charge 1; SMILES C[S+](CC[C@H]([NH3+])C(=O)[O-])C[C@H]1O[C@@H](n2cnc3c(N)ncnc32)[C@H](O)[C@@H]1O
- (-)-bursehernin [(−)-bursehernin]: CHEBI:90893; formula C21H22O6, charge 0; SMILES COc1ccc(C[C@H]2C(=O)OC[C@@H]2Cc2ccc3c(c2)OCO3)cc1OC
- S-adenosyl-L-homocysteine [S-adenosyl-L-homocysteine zwitterion]: CHEBI:57856; formula C14H20N6O5S, charge 0; SMILES Nc1ncnc2c1ncn2[C@@H]1O[C@H](CSCC[C@H]([NH3+])C(=O)[O-])[C@@H](O)[C@H]1O
- H(+) [hydron]: CHEBI:15378; formula H, charge 1; SMILES [H+]
Reaction SMILES (left to right): COC1=CC(C[C@H]2C(=O)OC[C@@H]2CC2=C/C=C3\OCO\C3=C\2)=CC=C1O.C[S+](CC[C@H]([NH3+])C(=O)[O-])C[C@H]1O[C@@H](N2C=NC3=C2N=CN=C3N)[C@H](O)[C@@H]1O>>COC1=CC=C(C[C@H]2C(=O)OC[C@@H]2CC2=C/C=C3\OCO\C3=C\2)C=C1OC.NC1=NC=NC2=C1N=CN2[C@@H]1O[C@H](CSCC[C@H]([NH3+])C(=O)[O-])[C@@H](O)[C@H]1O.[H+]
Status: approved, chemically balanced.

Enzymes curated in Swiss-Prot (1 proteins, 1 organisms):
- Sinopodophyllum hexandrum (Himalayan may apple) (Podophyllum hexandrum): OMT3 (A0A0N9HMN6; physiological direction left-to-right; experimental; PMID:26359402)

Literature: PMID:26359402, PMID:23161544

Enzyme classification: EC 2.1.1.323, (-)-pluviatolide 4-O-methyltransferase
Cross-references: MetaCyc RXN-16361; KEGG R11230
Rhea entry RHEA:49036.
